Olfr110 (MGI:MGI:2177493)
Organism: Mus musculus
Type: Gene Ontology causal activity model

Annotated activities:
- Or5v1 acts causally upstream of or within sensory perception of smell [sequence orthology: PMID 14611657]
- Or5v1 acts causally upstream of or within G protein-coupled receptor signaling pathway [sequence orthology: PMID 14611657]
- Or5v1 has olfactory receptor activity [sequence orthology: PMID 14611657]
Other statements:
- Or5v1 (located in membrane) [sequence orthology: PMID 14611657]